Automatic matches of the figure's words to Homo sapiens gene names (unchecked): CLEC6A, CLEC7A, CXCL10, CXCL11, CXCL12, CXCL13, CXCL14, CXCL9, PF4, CXCL1, CXCL2, CXCL3, CXCL5, CXCL6, CXCL8, PPBP, CSF2, CD209, DCLK3, CLEC4E, C3, CD4

Caption: Fungal pathogens induce inflammatory microenvironments. C-type lectin receptors recognize fungal invasion through surface receptors on molecules of the innate immune system or via soluble mannose-binding lectin (MBL)-mediated sensing. The proinflammatory storm further “trains” an adaptive immune system. Malassezia spp. secrete hydrolase to release host lipids and indoles, which act as potent agonists for AhRs that can trigger immune cell activation. Malassezia spp. can also activate the C3 complement-MBL pathway to promote an immunosuppressive tumor milieu, as in PC. AhR, aryl hydrocarbon receptor; CD4+, cluster of differentiation 4 positive; CLR, C-type lectin receptor; GM-CSF, granulocyte-macrophage colony-stimulating factor; PC, pancreatic cancer; ROS, reactive oxygen species; Treg, regulatory T-cells.
Paper: Fungi, host immune response, and tumorigenesis. Miar Elaskandrany, et al. Am J Physiol Gastrointest Liver Physiol. 2021 Aug 1;321(2):G213-G222. PMC8410104, F2
Pathway figure: Fungi, host immune response, and tumorigenesis
